Protein lipoylation via endogenous pathway in Drosophila grimshawi (Hawaiian fruit fly) (Idiomyia grimshawi)

Class: Protein modification

Sub-pathway: protein N(6)-(lipoyl)lysine from octanoyl-[acyl-carrier-protein]
Step 2 of 2: Lipoyl synthase, mitochondrial, gene Las, UniProt B4J3F3, EC 2.8.1.8
  [[Fe-S] cluster scaffold protein carrying a second [4Fe-4S](2+) cluster] + N(6)-octanoyl-L-lysyl-[protein] + 2 oxidized [2Fe-2S]-[ferredoxin] + 2 S-adenosyl-L-methionine + 4 H(+) = [[Fe-S] cluster scaffold protein] + N(6)-[(R)-dihydrolipoyl]-L-lysyl-[protein] + 4 Fe(3+) + 2 hydrogen sulfide + 2 5'-deoxyadenosine + 2 L-methionine + 2 reduced [2Fe-2S]-[ferredoxin] [RHEA:16585]
  Cofactors: [4Fe-4S] cluster
  Location: Mitochondrion
  Function: Catalyzes the radical-mediated insertion of two sulfur atoms into the C-6 and C-8 positions of the octanoyl moiety bound to the lipoyl domains of lipoate-dependent enzymes, thereby converting the octanoylated domains into lipoylated derivatives.
  Evidence for the pathway: by sequence model
